Text mining of the figure suggests these Homo sapiens genes: IGF1, APP, BAD

Caption: Insulin-like growth factor-I (IGF-I) signaling pathways: change in gene expression over 1 month of recombinant human growth hormone (r-hGH) therapy in (a) growth hormone deficiency (GHD) and (b) Turner syndrome (TS), as defined by Ingenuity Knowledge Base. Red indicates overexpressed genes and green suppressed genes. Gene expression within the IGF-I signaling pathway differs between GHD and TS in both number and nature of genes modulated.
Paper: Pharmacogenomics of insulin-like growth factor-I generation during GH treatment in children with GH deficiency or Turner syndrome. A Stevens, et al. Pharmacogenomics J. 2014 Feb;14(1):54-62. PMC3959225, F5
Pathway figure: Pharmacogenomics of insulin-like growth factor-I generation during GH treatment in children with GH deficiency or Turner syndrome.
